Alphapapillomavirus protein E7
KEGG ortholog K21809

[Pathways]
- Human papillomavirus infection (map05165)
- Viral carcinogenesis (map05203)

[Networks]
- Human papillomavirus (HPV) (nt06166)
- TNF signaling (nt06516)
- TLR signaling (nt06517)
- HPV E7 to PP2A-AKT signaling patyway (N00356)
- HPV E7 to p27-cell cycle G1/S (N00359)
- HPV E7 to p27-cell cycle G1/S (N00360)
- HPV E7 to cell cycle G1/S (N00361)
- HPV E7 to cell cycle G1/S (N00365)
- HPV E7 to pyruvate generation (N00371)
- HPV E7 to p300-p21-Cell cycle G1/S (N00372)
- HPV E7 to TNF-IRF1 signaling pathway (N00375)
- HPV E7 to TBP1-mediated transcription (N00376)
- HPV E7 to IFN signaling pathway (N00379)

[Functional classification]
- KEGG Orthology (KO) > Brite Hierarchies > Viral protein families > Viral proteins
- Viral proteins > dsDNA viruses > Human papillomavirus

[References]
- Phelps WC et al. The human papillomavirus type 16 E7 gene encodes transactivation and transformation functions similar to those of adenovirus E1A. Cell 53:539-47 (1988) PMID:2836062
